Compound: Tabersonine
KEGG compound C09244

[Properties]
- Formula: C21H24N2O2
- Exact mass: 336.1838
- Mol weight: 336.43

[Reactions]
- Tabersonine + [Reduced NADPH---hemoprotein reductase] + Oxygen <=> 16-Hydroxytabersonine + [Oxidized NADPH---hemoprotein reductase] + H2O (R05855, EC 1.14.14.103)
- Tabersonine + NADPH + H+ + Oxygen <=> Lochnericine + NADP+ + H2O (R05866)
- Tabersonine <=> Horhammericine (R05868)
- Tabersonine <=> Minovincinine (R05869)
- Tabersonine <=> 19-Hydroxytabersonine (R05872)
- Tabersonine <=> Lochnerinine (R05886)
- Tabersonine + [Reduced NADPH---hemoprotein reductase] + Oxygen <=> (3R)-3-Hydroxy-1,2-didehydro-2,3-dihydrotabersonine + [Oxidized NADPH---hemoprotein reductase] + H2O (R11811, EC 1.14.14.50)
- Dehydrosecodine <=> Tabersonine (R13346, EC 5.5.1.38)

[Pathways]
- Indole alkaloid biosynthesis (map00901)
- Biosynthesis of alkaloids derived from shikimate pathway (map01063)
- Metabolic pathways (map01100)
- Biosynthesis of secondary metabolites (map01110)

[Modules]
- Vinblastine biosynthesis, geissoschizine => vinblastine (M00965)

[Classification]
- Phytochemical compounds > Alkaloids > Alkaloids derived from tryptophan and anthranilic acid > Indole alkaloids

[Cross-references]
- CAS: 4429-63-4
- PubChem: 11435
- ChEBI: 16776
- KNApSAcK: C00001773
- NIKKAJI: J62.335K
